Automatic matches of the figure's words to Homo sapiens gene names (unchecked): IL1B, IL1R1, TLR4, MYD88, MT-CO2

Caption: Schema of signaling pathway involved in IL-1β-induced inflammation in microglia. IL-1β induces inflammation by binding to its specific receptor IL-1R1 present on the cell surface and leads to the enhanced expression of HSP60 in microglia. HSP60 is secreted by the microglia into the surrounding and binds to TLR4 and further induces the inflammatory process by the activation of MEK3/6 which leads to increased phosphorylation of p38 MAP kinase pathway resulting in increased production of pro-inflammatory factors including TNF-α, MCP-1, and IL-6. HSP60, thus plays an important role in further increasing the intensity of inflammation by forming a feed-forward loop of inflammation in microglia
Paper: HSP60 plays a regulatory role in IL-1β-induced microglial inflammation via TLR4-p38 MAPK axis. Shalini Swaroop, et al. J Neuroinflammation. 2016;13:27. PMC4736186, F11
Pathway figure: Schema of signaling pathway involved in IL-1Beta-induced inflammation in microglia
